Organism: Escherichia coli K-12 MG1655
General function: transcription, DNA-templated
Specific function: This regulatory protein, when combined with SAM (S-adenosylmethionine) represses the expression of the methionine regulon and of enzymes involved in SAM synthesis. It is also autoregulated.

Gene Ontology
Function: cytoplasm; DNA binding; methionine biosynthetic process; negative regulation of transcription, DNA-templated; sequence-specific DNA binding transcription factor activity; transcription, DNA-templated

Protein: Met repressor (metJ, b3938, UniProt P0A8U6)